Phenylalanine, tyrosine and tryptophan biosynthesis (pae00400)

Organism: Pseudomonas aeruginosa PAO1
Source: PAMDB

Proteins:
3-dehydroquinate synthase (aroB, PA5038); Anthranilate synthase component 1 (trpE, PA0609); Anthranilate synthase component II (trpD, PA0650); Aromatic-amino-acid aminotransferase (tyrB, PA3139); Chorismate synthase (aroC, PA1681); P-protein (pheA, PA3166); Phospho-2-dehydro-3-deoxyheptonate aldolase, Tyr-sensitive (aroF, PA1750); Shikimate dehydrogenase (aroE, PA0025); Shikimate kinase 1 (aroK, PA5039); Tryptophan biosynthesis protein trpCF (trpC, PA0651); Tryptophan synthase alpha chain (trpA, PA0035); Tryptophan synthase beta chain (trpB, PA0036)

Metabolites:
1-(2-Carboxyphenylamino)-1'-deoxy-D-ribulose 5'-phosphate; 2-Aminobenzoic acid; 2-Dehydro-3-deoxy-D-arabino-heptonate 7-phosphate; 3-Dehydro-shikimate; 3-Dehydroquinate; 4-Hydroxyphenylpyruvic acid; 5-O-(1-Carboxyvinyl)-3-phosphoshikimate; ADP; Adenosine triphosphate; Carbon dioxide; Chorismate; D-Erythrose 4-phosphate; D-Glyceraldehyde 3-phosphate; Histidinol phosphate; Hydrogen ion; Imidazole acetol-phosphate; Indole; Indoleglycerol phosphate; L-Aspartate-semialdehyde; L-Aspartic acid; L-Glutamate; L-Glutamine; L-Phenylalanine; L-Serine; L-Tryptophan; L-Tyrosine; N-(5-Phospho-D-ribosyl)anthranilate; NAD; NADH; NADP; NADPH; Oxalacetic acid; Phenylpyruvic acid; Phosphate; Phosphoenolpyruvic acid; Phosphoribosyl pyrophosphate; Prephenate; Pyruvic acid; Shikimate 3-phosphate; Shikimic acid; Water; alpha-Ketoglutarate